Pathway figure: Model showing effects of MI-2 on sterol synthesis
Paper: Target identification reveals lanosterol synthase as a vulnerability in glioma. Richard E. Phillips, et al. Proc Natl Acad Sci U S A. 2019 Apr 16;116(16):7957-7962. PMC6475387, F5

Caption: Model showing effects of MI-2 on sterol synthesis. (Left) In the absence of MI-2, there is basal but low flux through the shunt pathway. (Right) MI-2 disproportionately inhibits the conversion of 2,3-oxidosqualene to lanosterol, and flux through the shunt pathway is increased, with concurrent decrease in flux from 2,3-oxidosqualene to cholesterol. Elevation of 24,25 epoxycholesterol contributes to cholesterol depletion by activation of LXR.
